Butroxydim
KEGG compound C18705

## Properties
  Formula: C24H33NO4
  Exact mass: 399.2410
  Mol weight: 399.52

## Classification
  Pesticides > Pesticides > Herbicides > Cyclohexene oxime herbicides

## Cross-references
  CAS: 138164-12-2
  PubChem: 124489379
